Relations of Homo sapiens ABHD17C in Comparative Toxicogenomics Database, through Pathway Commons
This database curates links between chemicals and genes. Its gene-to-gene pairs are inferred by rule, often only because both genes are linked to the same chemical, so the cited papers may not show a direct effect.

ABHD17C has its expression controlled by INS [PMID 28628672]; TGFB1 [PMID 30165855].
ABHD17C is affected by 17beta-estradiol [PMID 30165855]; 3-isobutyl-1-methyl-7H-xanthine [PMID 28628672]; 4,4'-sulfonyldiphenol [PMID 28628672]; Copper [PMID 20971185]; Delta(9)-tetrahydrocannabinol [PMID 29691375]; N(alpha)-methyl-L-tryptophan [PMID 31054353]; S-(1,2-dichlorovinyl)-L-cysteine [PMID 35811015]; afimoxifene [PMID 21233418]; aristolochic acid A [PMID 33212167]; benzo[a]pyrene diol epoxide I [PMID 19150397, 20382639]; copper(II) sulfate [PMID 19549813]; dexamethasone [PMID 28628672]; estrogen [PMID 21233418]; formaldehyde [PMID 20655997]; indometacin [PMID 28628672]; melphalan [PMID 22363485]; paracetamol [PMID 22230336]; valproic acid [PMID 17292431, 24383497, 25979313]; zoledronic acid [PMID 24714768].